Labrasol
Mus musculus, Comparative Toxicogenomics Database, MeSH C440220

Labrasol results in increased secretion of protein:
- Mpo (PMID 21633126)
